Organism: Anaeromyxobacter dehalogenans (strain ATCC BAA-258 / DSM 21875 / 2CP-1)

Member: Serine hydroxymethyltransferase, gene glyA (A2cp1_2928), UniProt B8JEW9, EC 2.1.2.1
  (6R)-5,10-methylene-5,6,7,8-tetrahydrofolate + glycine + H2O = (6S)-5,6,7,8-tetrahydrofolate + L-serine [RHEA:15481]
  Cofactors: pyridoxal 5'-phosphate
  Location: Cytoplasm
  Evidence for the pathway: by sequence model

Pathway: tetrahydrofolate interconversion (one-carbon metabolism) in Anaeromyxobacter dehalogenans (strain ATCC BAA-258 / DSM 21875 / 2CP-1).
